Pathway: sphingolipid metabolism
Organism: Salmo salar (Atlantic salmon)

Class: Lipid metabolism

Member: Serine palmitoyltransferase small subunit A, gene sptssa, UniProt B9EN89
  Location: Endoplasmic reticulum membrane; Multi-pass membrane protein
  Function: Component of the serine palmitoyltransferase multisubunit enzyme (SPT) that catalyzes the initial and rate-limiting step in sphingolipid biosynthesis by condensing L-serine and activated acyl-CoA (most commonly palmitoyl-CoA) to form long-chain bases. The SPT complex is composed of SPTLC1, SPTLC2 or SPTLC3 and SPTSSA or SPTSSB. Within this complex, the heterodimer consisting of SPTLC1 and SPTLC2/SPTLC3 forms the catalytic core. Within the SPT complex, SPTSSA stimulates the catalytic activity and plays a role in substrate specificity, which depends upon the overall complex composition. The SPTLC1-SPTLC2-SPTSSA complex shows a strong preference for C16-CoA substrate, while the SPTLC1-SPTLC3-SPTSSA isozyme uses both C14-CoA and C16-CoA as substrates, with a slight preference for C14-CoA. Independently of its action as a SPT component, may be involved in MBOAT7 localization to mitochondria-associated membranes, a membrane bridge between the endoplasmic reticulum and mitochondria, may hence affect MBOAT7-catalyzed incorporation of arachidonic acid into phosphatidylinositol.
